# Ces1d, carboxylesterase 1D (Mus musculus)

Lipid-related gene in the LIPID MAPS Proteome Database (LMP004709). Gene ID 104158. UniProt Q8VCT4.

Synonyms: Ces3; TGH
Map Location: 8 C5 8
Catalytic Activity: A carboxylic ester + H(2)O = an alcohol + a carboxylate. {ECO:0000255 PROSITE-ProRule:PRU10039, ECO:0000269 PubMed:15269189}.
Catalytic Activity: A long-chain-fatty-acyl ethyl ester + H(2)O = a long-chain-fatty acid + ethanol.
Function: Major lipase in white adipose tissue. Involved in the metabolism of xenobiotics and of natural substrates. Hydrolyzes triacylglycerols and monoacylglycerols, with a preference for monoacylglycerols. The susceptibility of the substrate increases with decreasing acyl chain length of the fatty acid moiety. Catalyzes the synthesis of fatty acid ethyl esters.
Induction: By di-(2-ethylhexyl) phthalate.
Similarity: Belongs to the type-B carboxylesterase/lipase family.
Subcellular Location: Endoplasmic reticulum lumen . Cytoplasm, cytosol . Lipid droplet .
Subunit: Homotrimer.
Tissue Specificity: Highest expression occurs in liver with lower levels in adipose tissue, kidney, heart, intestine, lung, testis and thymus. {ECO:0000269 PubMed:11470237, ECO:0000269 PubMed:15269189}.
GO function: carboxylic ester hydrolase activity (IDA); fatty-acyl-ethyl-ester synthase activity (IEA); sterol esterase activity (IDA); triglyceride lipase activity (IDA)
GO process: acyl-CoA metabolic process (TAS); acylglycerol catabolic process (IDA); lipid catabolic process (NAS); response to toxic substance (TAS); short-chain fatty acid catabolic process (IDA); very-low-density lipoprotein particle assembly (IMP)
GO component: cytosol (IDA); endoplasmic reticulum (TAS); endoplasmic reticulum lumen (IDA); lipid particle (IDA)
Domains: Alpha/Beta hydrolase fold; Carboxylesterase type B, active site; Carboxylesterase type B, conserved site; Carboxylesterase, type B